Candidate Homo sapiens genes, from OCR of the figure and alias matching: CGAS, IRF3, TBK1, APC

Caption: Mechanism of the combination of different anti-tumor therapies to promote CAR-T cells infiltration. (Upper left) Chemotherapy promotes CAR-T cells infiltration by enhancing chemokine secretion or degrading the ECM. (Upper right) Radiotherapy promotes CAR-T cells infiltration by improving vascular normalization, inducing immunogenic cell death, enhancing chemokine secretion, and activating endogenous immunity. (Lower right) OVs promote CAR-T cells’ infiltration by expressing chemokines or activating endogenous immunity. (Lower left) PARPi promotes CAR-T cells infiltration via activation of the cGAS-STING pathway. APC: Antigen-presenting cell; cGAS: Cyclic GMP-AMP synthase; cGAMP: Cyclic GMP-AMP; CAR-T: Chimeric antigen receptor T; dsDNA: Double-stranded DNA; ECM: Extracellular matrix; STING: Simulator of interferon genes; TBK1: TANK-binding kinase 1; IRF3: Interferon regulatory factor 3. OV: Oncolytic virus; PARPi: Polyadenosine diphosphate ribose polymerase inhibitor
Paper: Strategies and challenges in promoting chimeric antigen receptor T cells trafficking and infiltration of solid tumors. Shibo Wang, et al. Chin Med J (Engl). 2025 Sep 05;138(19). PMC12487919, F2
Pathway figure: The combination of different anti-tumor therapies to promote CAR-T cells infiltration
